Kinase: Cdk14 (cyclin dependent kinase 14)
Species: Mus musculus
Database: PhosphoSitePlus kinase-substrate dataset
Notation: residue and position, then seven residues on each side, with modifiable residues in lower case

Substrates (1):
- Lrp6 (low density lipoprotein receptor-related protein 6): S1490 AILNPPPsPAtERSH (in vivo, human kinase)
